Menaquinone biosynthesis in Yersinia pseudotuberculosis serotype IB (strain PB1/+)

Class: Quinol/quinone metabolism

Member: o-succinylbenzoate synthase, gene menC (YPTS_2651), UniProt B2K7Z0, EC 4.2.1.113
  (1R,6R)-6-hydroxy-2-succinyl-cyclohexa-2,4-diene-1-carboxylate = 2-succinylbenzoate + H2O [RHEA:10196]
  Cofactors: a divalent metal cation
  Function: Converts 2-succinyl-6-hydroxy-2,4-cyclohexadiene-1-carboxylate (SHCHC) to 2-succinylbenzoate (OSB).
  Evidence for the pathway: by sequence model
Member: 2-succinyl-5-enolpyruvyl-6-hydroxy-3-cyclohexene-1-carboxylate synthase, gene menD (YPTS_2654), UniProt B2K7Z3, EC 2.2.1.9
  isochorismate + 2-oxoglutarate + H(+) = 5-enolpyruvoyl-6-hydroxy-2-succinyl-cyclohex-3-ene-1-carboxylate + CO2 [RHEA:25593]
  Cofactors: Mg(2+), Mn(2+), thiamine diphosphate
  Evidence for the pathway: by sequence model
Member: 2-succinyl-6-hydroxy-2,4-cyclohexadiene-1-carboxylate synthase, gene menH (YPTS_2653), UniProt B2K7Z2, EC 4.2.99.20
  5-enolpyruvoyl-6-hydroxy-2-succinyl-cyclohex-3-ene-1-carboxylate = (1R,6R)-6-hydroxy-2-succinyl-cyclohexa-2,4-diene-1-carboxylate + pyruvate [RHEA:25597]
  Evidence for the pathway: by sequence model

Sub-pathway: menaquinol from 1,4-dihydroxy-2-naphthoate
Step 2 of 2: Ubiquinone/menaquinone biosynthesis C-methyltransferase UbiE, gene ubiE (YPTS_0271), UniProt B2K0Y4, EC 2.1.1.163, 2.1.1.201
  a 2-demethylmenaquinol + S-adenosyl-L-methionine = a menaquinol + S-adenosyl-L-homocysteine + H(+) [RHEA:42640]
  a 2-methoxy-6-(all-trans-polyprenyl)benzene-1,4-diol + S-adenosyl-L-methionine = a 5-methoxy-2-methyl-3-(all-trans-polyprenyl)benzene-1,4-diol + S-adenosyl-L-homocysteine + H(+) [RHEA:28286]
  Evidence for the pathway: by sequence model
